Possible Homo sapiens genes, matched automatically to the figure's text: RPN2, BAG6, AGO2

Caption: Plant UPRome workflow. The database was constructed based on the reported unfolded protein response (UPR) associated genes in model plant species esp. Arabidopsis thaliana . Homology based gene retrieval was carried out against major plant genome databases as indicated in the second panel. The retrieved genes were manually curated after careful inspection of their sequences, domains, and motifs as shown in the top third panel. We also incorporated a feed aggregator so the users can obtain up to date references related to the six plant species included in our database. We used Microsoft ASP.net, C#, Bootstrapper, and Microsoft SQL Server for the implementation of the Plant UPRome.
Paper: The plant endoplasmic reticulum UPRome: A repository and pathway browser for genes involved in signaling networks linked to the endoplasmic reticulum. Venura Herath, et al. Plant Direct. 2022 Jul;6(7):e431. PMC9300056, F2
Pathway figure: Plant endoplasmic reticulum UPRome: A repository and pathway browser for genes involved in signaling networks linked to the endoplasmic reticulum
